Nanotechnology for Angiogenesis: Opportunities and Challenges
Nanotechnology for Angiogenesis: Opportunities and Challenges. Saeid Kargozar, et al. Chem Soc Rev. ;49(14):5008-5057. PMC7418030, F13

Representative schematic of cobalt roles in activating two signaling pathways involved in angiogenesis progress, i.e., the PI3K/Akt/mTOR and Ras/MEK/ERK pathway. It is assumed that cobalt via Akt activation could trigger transcription factors including SP1, NF-κB, RTEF and NFAT and thereby result in enhanced the transcription of HIF-1/2. Moreover, cobalt through activation of the MEK/ERK pathway could leads to the phosphorylation of 4E-BP and subsequent enhanced HIF-1 α translation.
